Reaction: 3-carboxy-cis,cis-muconate + 3 H(+) = 2-(carboxymethyl)-5-oxo-2,5-dihydro-3-furoic acid
Mass and charge balanced.
Compounds:
- 3-carboxy-cis,cis-muconate (MNXM1134; chebi:57496), C7H3O6, charge -3, SMILES O=C([O-])/C=C\C(=C/C(=O)[O-])C(=O)[O-]
- H(+) (MNXM1; mnx:PROTON), H, charge 1, SMILES [H+]
- 2-(carboxymethyl)-5-oxo-2,5-dihydro-3-furoic acid (MNXM1371006; chebi:16989), C7H6O6, charge 0, SMILES O=C(O)CC1OC(=O)C=C1C(=O)O

The same reaction in each source database:
- KEGG: 3-Carboxy-2,5-dihydro-5-oxofuran-2-acetate <=> 3-Carboxy-cis,cis-muconate
- MetaCyc: 3-carboxy-2,5-dihydro-5-oxofuran-2-acetate <=> H+ + 3-carboxy-cis,cis-muconate
- ModelSEED: 4-Carboxy-2,5-dihydro-2-oxofuran-5-acetate = H+ + 3-Carboxy-cis,cis-muconate

Names: 3-carboxy-2,5-dihydro-5-oxofuran-2-acetate lyase (decyclizing); 3-Carboxy-2,5-dihydro-5-oxofuran-2-acetate lyase (decyclizing); 3-carboxymuconate cyclase; R03308; carboxy-cis,cis-muconate cyclase
EC numbers: 5.5.1.5 (carboxy-cis,cis-muconate cyclase)
Source identifiers: KEGG R03308, MetaCyc CARBOXY-CISCIS-MUCONATE-CYCLASE-RXN, ModelSEED rxn02370
MetaNetX MNXR197352
